Type: metabolite

Targets:
- P2Y11 receptor [P2RY11] (agonist, full agonist, selective; human; PMID 17707504)
- TRPM2 [TRPM2] (activator, agonist; pEC50 3.1; human; PMID 16585058)

Ligand: NAADP